Rnf4 (MGI:MGI:1201691)
Organism: Mus musculus
Type: Gene Ontology causal activity model

Annotated activities:
- Rnf4 acts causally upstream of or within positive regulation of transcription by RNA polymerase II [direct assay: PMID 10849425]
- Rnf4 has protein binding; input Gsc2 [physical interaction: PMID 10822263]
- Rnf4 has transcription factor binding; input Tcf20 [physical interaction: PMID 10849425]
Other statements:
- Rnf4 (located in cytoplasm (part of dorsal root ganglion)) [direct assay: PMID 10822263]
- Rnf4 (located in nucleus (part of epithelial cell; part of prostate epithelium)) [direct assay: PMID 10822263]
- Rnf4 (located in nucleus (part of testis)) [direct assay: PMID 10822263]
- Rnf4 (located in nucleus) [direct assay: PMID 10849425]